Pathway: L-isoleucine biosynthesis
Organism: Anaeromyxobacter dehalogenans (strain 2CP-C)

Class: Amino-acid biosynthesis

Sub-pathway: L-isoleucine from 2-oxobutanoate
Step 2 of 4: Ketol-acid reductoisomerase (NADP(+)), gene ilvC (Adeh_1976), UniProt Q2IJB7, EC 1.1.1.86
  (2R)-2,3-dihydroxy-3-methylbutanoate + NADP(+) = (2S)-2-acetolactate + NADPH + H(+) [RHEA:22068]
  (2R,3R)-2,3-dihydroxy-3-methylpentanoate + NADP(+) = (S)-2-ethyl-2-hydroxy-3-oxobutanoate + NADPH + H(+) [RHEA:13493]
  Cofactors: Mg(2+)
  Function: Involved in the biosynthesis of branched-chain amino acids (BCAA). Catalyzes an alkyl-migration followed by a ketol-acid reduction of (S)-2-acetolactate (S2AL) to yield (R)-2,3-dihydroxy-isovalerate. In the isomerase reaction, S2AL is rearranged via a Mg-dependent methyl migration to produce 3-hydroxy-3-methyl-2-ketobutyrate (HMKB). In the reductase reaction, this 2-ketoacid undergoes a metal-dependent reduction by NADPH to yield (R)-2,3-dihydroxy-isovalerate.
  Evidence for the pathway: by sequence model
Step 3 of 4: Dihydroxy-acid dehydratase, gene ilvD (Adeh_4111), UniProt Q2IH17, EC 4.2.1.9
  (2R)-2,3-dihydroxy-3-methylbutanoate => 3-methyl-2-oxobutanoate + H2O [RHEA:24809]
  (2R,3R)-2,3-dihydroxy-3-methylpentanoate => (S)-3-methyl-2-oxopentanoate + H2O [RHEA:27694]
  Cofactors: [2Fe-2S] cluster, Mg(2+)
  Evidence for the pathway: by sequence model
